CDC1 (SGD:S000002590)
Organism: Saccharomyces cerevisiae S288C
Type: Gene Ontology causal activity model

Annotated activities:
- CDC1 acts in DNA repair [mutant phenotype: PMID 7969142]
- CDC1 acts in GPI anchor biosynthetic process [genetic interaction: PMID 25165136]
- CDC1 has no recorded molecular function [no data found: GO_REF:0000015]
Other statements:
- CDC1 (located in endoplasmic reticulum) [direct assay: PMID 18332110]